Curated chemical-gene interactions, Comparative Toxicogenomics Database (part 7 of 18)
Organism: Rattus norvegicus

- schizandrin B inhibits the reaction [the compound results in increased expression of FBXL12 mRNA] (PMID 31150632)
- schizandrin B inhibits the reaction [the compound results in decreased expression of FBXL21 mRNA] (PMID 31150632)
- schizandrin B inhibits the reaction [the compound results in decreased expression of FBXO3 mRNA] (PMID 31150632)
- schizandrin B inhibits the reaction [the compound results in increased expression of FBXO30 mRNA] (PMID 31150632)
- schizandrin B inhibits the reaction [the compound results in increased expression of FBXO32 mRNA] (PMID 31150632)
- schizandrin B inhibits the reaction [the compound results in decreased expression of FBXO44 mRNA] (PMID 31150632)
- schizandrin B inhibits the reaction [the compound results in increased expression of FCHSD1 mRNA] (PMID 31150632)
- schizandrin B inhibits the reaction [the compound results in decreased expression of FCHSD2 mRNA] (PMID 31150632)
- schizandrin B inhibits the reaction [the compound results in decreased expression of FDXR mRNA] (PMID 31150632)
- schizandrin B inhibits the reaction [the compound results in decreased expression of FECH mRNA] (PMID 31150632)
- schizandrin B inhibits the reaction [the compound results in increased expression of FEM1C mRNA] (PMID 31150632)
- schizandrin B inhibits the reaction [the compound results in increased expression of FEN1 mRNA] (PMID 31150632)
- schizandrin B inhibits the reaction [the compound results in decreased expression of FER mRNA] (PMID 31150632)
- schizandrin B inhibits the reaction [the compound results in decreased expression of FETUB mRNA] (PMID 31150632)
- [Olive Oil analog co-treated with the compound] affects the expression of FGB protein (PMID 25303780)
- schizandrin B inhibits the reaction [the compound results in decreased expression of FGD2 mRNA] (PMID 31150632)
- schizandrin B inhibits the reaction [the compound results in decreased expression of FGF1 mRNA] (PMID 31150632)
- schizandrin B inhibits the reaction [the compound results in increased expression of FGF21 mRNA] (PMID 31150632)
- schizandrin B inhibits the reaction [the compound results in increased expression of FGF23 mRNA] (PMID 31150632)
- schizandrin B inhibits the reaction [the compound results in decreased expression of FGGY mRNA] (PMID 31150632)
- schizandrin B inhibits the reaction [the compound results in decreased expression of FH mRNA] (PMID 31150632)
- schizandrin B inhibits the reaction [the compound results in increased expression of FHDC1 mRNA] (PMID 31150632)
- schizandrin B inhibits the reaction [the compound results in decreased expression of FIG4 mRNA] (PMID 31150632)
- schizandrin B inhibits the reaction [the compound results in decreased expression of FIGN mRNA] (PMID 31150632)
- schizandrin B inhibits the reaction [the compound results in increased expression of FIP1L1 mRNA] (PMID 31150632)
- schizandrin B inhibits the reaction [the compound results in decreased expression of FITM2 mRNA] (PMID 31150632)
- schizandrin B inhibits the reaction [the compound results in increased expression of FJX1 mRNA] (PMID 31150632)
- schizandrin B inhibits the reaction [the compound results in increased expression of FLNC mRNA] (PMID 31150632)
- Curcumin inhibits the reaction [the compound results in increased expression of FLT1 protein] (PMID 23845850)
- schizandrin B inhibits the reaction [the compound results in decreased expression of FMO1 mRNA] (PMID 31150632)
- schizandrin B inhibits the reaction [the compound results in increased expression of FMO2 mRNA] (PMID 31150632)
- schizandrin B inhibits the reaction [the compound results in decreased expression of FMO4 mRNA] (PMID 31150632)
- Dexamethasone inhibits the reaction [the compound results in increased expression of FN1 protein] (PMID 15030980)
- IFNG protein inhibits the reaction [the compound results in increased expression of FN1 protein] (PMID 15030980)
- Lipopolysaccharides inhibits the reaction [the compound results in increased expression of FN1 protein] (PMID 15030980)
- [Methionine co-treated with Betaine co-treated with Choline co-treated with Folic Acid] inhibits the reaction [the compound results in increased expression of FN1 mRNA] (PMID 39736447)
- TGFB1 protein promotes the reaction [the compound results in increased expression of FN1 protein] (PMID 15030980)
- schizandrin B inhibits the reaction [the compound results in decreased expression of FN3K mRNA] (PMID 31150632)
- schizandrin B inhibits the reaction [the compound results in decreased expression of FN3KRP mRNA] (PMID 31150632)
- schizandrin B inhibits the reaction [the compound results in increased expression of FNDC3B mRNA] (PMID 31150632)
- schizandrin B inhibits the reaction [the compound results in increased expression of FNTA mRNA] (PMID 31150632)
- Acetylcysteine inhibits the reaction [the compound results in increased expression of FOS mRNA] (PMID 8825185)
- allyl sulfide inhibits the reaction [the compound results in increased expression of FOS mRNA] (PMID 8825185)
- the compound results in increased activity of [JUN protein binds to FOS protein] (PMID 8825185)
- [Diethylnitrosamine co-treated with the compound] results in increased expression of FOS mRNA (PMID 29923357)
- Phenobarbital promotes the reaction [the compound results in increased expression of FOS mRNA] (PMID 8825185)
- Plant Extracts inhibits the reaction [[Diethylnitrosamine co-treated with the compound] results in increased expression of FOS mRNA] (PMID 29923357)
- pyridine promotes the reaction [the compound results in increased expression of FOS mRNA] (PMID 8825185)
- Silymarin inhibits the reaction [[Diethylnitrosamine co-treated with the compound] results in increased expression of FOS mRNA] (PMID 29923357)
- thymoquinone inhibits the reaction [[Diethylnitrosamine co-treated with the compound] results in increased expression of FOS mRNA] (PMID 29923357)
- schizandrin B inhibits the reaction [the compound results in increased expression of FOSL1 mRNA] (PMID 31150632)
- schizandrin B inhibits the reaction [the compound results in increased expression of FOXJ3 mRNA] (PMID 31150632)
- schizandrin B inhibits the reaction [the compound results in decreased expression of FOXN3 mRNA] (PMID 31150632)
- schizandrin B inhibits the reaction [the compound results in decreased expression of FOXO4 mRNA] (PMID 31150632)
- schizandrin B inhibits the reaction [the compound results in increased expression of FOXP4 mRNA] (PMID 31150632)
- schizandrin B inhibits the reaction [the compound results in increased expression of FOXQ1 mRNA] (PMID 31150632)
- schizandrin B inhibits the reaction [the compound results in increased expression of FSIP1 mRNA] (PMID 31150632)
- schizandrin B inhibits the reaction [the compound results in decreased expression of FTCD mRNA] (PMID 31150632)
- schizandrin B inhibits the reaction [the compound results in increased expression of FTSJ3 mRNA] (PMID 31150632)
- schizandrin B inhibits the reaction [the compound results in increased expression of FUBP1 mRNA] (PMID 31150632)
- schizandrin B inhibits the reaction [the compound results in decreased expression of FUCA1 mRNA] (PMID 31150632)
- schizandrin B inhibits the reaction [the compound results in decreased expression of FUCA2 mRNA] (PMID 31150632)
- schizandrin B inhibits the reaction [the compound results in decreased expression of FURIN mRNA] (PMID 31150632)
- schizandrin B inhibits the reaction [the compound results in increased expression of FUT1 mRNA] (PMID 31150632)
- schizandrin B inhibits the reaction [the compound results in increased expression of FV1 mRNA] (PMID 31150632)
- schizandrin B inhibits the reaction [the compound results in decreased expression of FXYD1 mRNA] (PMID 31150632)
- schizandrin B inhibits the reaction [the compound results in increased expression of FZD3 mRNA] (PMID 31150632)
- schizandrin B inhibits the reaction [the compound results in decreased expression of FZD4 mRNA] (PMID 31150632)
- schizandrin B inhibits the reaction [the compound results in increased expression of FZD6 mRNA] (PMID 31150632)
- schizandrin B inhibits the reaction [the compound results in decreased expression of FZD8 mRNA] (PMID 31150632)
- schizandrin B inhibits the reaction [the compound results in increased expression of G6PD mRNA] (PMID 31150632)
- Aminoacetonitrile inhibits the reaction [the compound results in increased expression of G6PDX protein] (PMID 61145)
- N,N'-diphenyl-4-phenylenediamine inhibits the reaction [the compound results in increased expression of G6PDX protein] (PMID 61145)
- schizandrin B inhibits the reaction [the compound results in increased expression of GAB2 mRNA] (PMID 31150632)
- schizandrin B inhibits the reaction [the compound results in increased expression of GADD45A mRNA] (PMID 31150632)
- schizandrin B inhibits the reaction [the compound results in decreased expression of GALK2 mRNA] (PMID 31150632)
- schizandrin B inhibits the reaction [the compound results in decreased expression of GALM mRNA] (PMID 31150632)
- schizandrin B inhibits the reaction [the compound results in decreased expression of GALNT11 mRNA] (PMID 31150632)
- schizandrin B inhibits the reaction [the compound results in decreased expression of GAMT mRNA] (PMID 31150632)
- schizandrin B inhibits the reaction [the compound results in decreased expression of GANC mRNA] (PMID 31150632)
- schizandrin B inhibits the reaction [the compound results in increased expression of GAR1 mRNA] (PMID 31150632)
- schizandrin B inhibits the reaction [the compound results in increased expression of GARS1 mRNA] (PMID 31150632)
- schizandrin B inhibits the reaction [the compound results in decreased expression of GAS2 mRNA] (PMID 31150632)
- schizandrin B inhibits the reaction [the compound results in increased expression of GAS5 mRNA] (PMID 31150632)
- schizandrin B inhibits the reaction [the compound results in decreased expression of GATB mRNA] (PMID 31150632)
- schizandrin B inhibits the reaction [the compound results in decreased expression of GCAT mRNA] (PMID 31150632)
- schizandrin B inhibits the reaction [the compound results in decreased expression of GCDH mRNA] (PMID 31150632)
- IL10 protein inhibits the reaction [the compound results in increased expression of GCG protein] (PMID 12632514)
- schizandrin B inhibits the reaction [the compound results in decreased expression of GCHFR mRNA] (PMID 31150632)
- diallyl disulfide inhibits the reaction [the compound results in decreased expression of GCLC mRNA] (PMID 24293383)
- schizandrin B inhibits the reaction [the compound results in increased expression of GCLC mRNA] (PMID 31150632)
- schizandrin B inhibits the reaction [the compound results in increased expression of GCNT3 mRNA] (PMID 31150632)
- schizandrin B inhibits the reaction [the compound results in increased expression of GEMIN5 mRNA] (PMID 31150632)
- schizandrin B inhibits the reaction [the compound results in decreased expression of GFM2 mRNA] (PMID 31150632)
- schizandrin B inhibits the reaction [the compound results in increased expression of GGCT mRNA] (PMID 31150632)
- Melatonin inhibits the reaction [the compound results in increased activity of GGT1 protein] (PMID 15700767)
- theanine inhibits the reaction [the compound results in increased activity of GGT1 protein] (PMID 25852135)
- schizandrin B inhibits the reaction [the compound results in decreased expression of GIMAP7 mRNA] (PMID 31150632)
- schizandrin B inhibits the reaction [the compound results in decreased expression of GJB1 mRNA] (PMID 31150632)
- schizandrin B inhibits the reaction [the compound results in decreased expression of GJC3 mRNA] (PMID 31150632)
- schizandrin B inhibits the reaction [the compound results in decreased expression of GLB1 mRNA] (PMID 31150632)
- Colforsin inhibits the reaction [the compound results in increased expression of GLI2 mRNA] (PMID 27590029)
- schizandrin B inhibits the reaction [the compound results in decreased expression of GLS2 mRNA] (PMID 31150632)
- schizandrin B inhibits the reaction [the compound results in decreased expression of GLT1D1 mRNA] (PMID 31150632)
- schizandrin B inhibits the reaction [the compound results in decreased expression of GLTPD2 mRNA] (PMID 31150632)
- schizandrin B inhibits the reaction [the compound results in decreased expression of GLUL mRNA] (PMID 31150632)
- schizandrin B inhibits the reaction [the compound results in decreased expression of GLYAT mRNA] (PMID 31150632)
- schizandrin B inhibits the reaction [the compound results in decreased expression of GLYATL1 mRNA] (PMID 31150632)
- schizandrin B inhibits the reaction [the compound results in decreased expression of GLYATL2 mRNA] (PMID 31150632)
- [Olive Oil analog co-treated with the compound] affects the expression of GLYCTK protein (PMID 25303780)
- schizandrin B inhibits the reaction [the compound results in decreased expression of GLYCTK mRNA] (PMID 31150632)
- schizandrin B inhibits the reaction [the compound results in increased expression of GMEB1 mRNA] (PMID 31150632)
- schizandrin B inhibits the reaction [the compound results in increased expression of GMPPB mRNA] (PMID 31150632)
- schizandrin B inhibits the reaction [the compound results in increased expression of GMPS mRNA] (PMID 31150632)
- schizandrin B inhibits the reaction [the compound results in increased expression of GNA13 mRNA] (PMID 31150632)
- schizandrin B inhibits the reaction [the compound results in increased expression of GNAI1 mRNA] (PMID 31150632)
- schizandrin B inhibits the reaction [the compound results in increased expression of GOLGA3 mRNA] (PMID 31150632)
- schizandrin B inhibits the reaction [the compound results in increased expression of GOLGA7 mRNA] (PMID 31150632)
- schizandrin B inhibits the reaction [the compound results in decreased expression of GOLM1 mRNA] (PMID 31150632)
- schizandrin B inhibits the reaction [the compound results in decreased expression of GOLT1A mRNA] (PMID 31150632)
- schizandrin B inhibits the reaction [the compound results in increased expression of GOLT1B mRNA] (PMID 31150632)
- schizandrin B inhibits the reaction [the compound results in increased expression of GORAB mRNA] (PMID 31150632)
- Ascorbic Acid inhibits the reaction [the compound results in increased expression of GOT1 protein] (PMID 30676168)
- Glycyrrhizic Acid inhibits the reaction [the compound results in increased secretion of GOT1 protein] (PMID 31918260)
- Plant Extracts inhibits the reaction [the compound results in increased expression of GOT1 protein] (PMID 15095147)
- Ramipril inhibits the reaction [the compound results in increased expression of GOT1 protein] (PMID 26862777)
- Silybin inhibits the reaction [the compound results in increased secretion of GOT1 protein] (PMID 31918260)
- schizandrin B inhibits the reaction [the compound results in decreased expression of GPAM mRNA] (PMID 31150632)
- schizandrin B inhibits the reaction [the compound results in increased expression of GPR108 mRNA] (PMID 31150632)
- schizandrin B inhibits the reaction [the compound results in decreased expression of GPR137 mRNA] (PMID 31150632)
- schizandrin B inhibits the reaction [the compound results in decreased expression of GPR146 mRNA] (PMID 31150632)
- schizandrin B inhibits the reaction [the compound results in decreased expression of GPR155 mRNA] (PMID 31150632)
- schizandrin B inhibits the reaction [the compound results in increased expression of GPR39 mRNA] (PMID 31150632)
- schizandrin B inhibits the reaction [the compound results in increased expression of GPRC5A mRNA] (PMID 31150632)
- schizandrin B inhibits the reaction [the compound results in decreased expression of GPRC5C mRNA] (PMID 31150632)
- schizandrin B inhibits the reaction [the compound results in increased expression of GPSM1 mRNA] (PMID 31150632)
- 1,2,4-triazole analog inhibits the reaction [[Diethylnitrosamine co-treated with the compound] results in increased activity of GPT protein] (PMID 28693887)
- 3,7,11,15-tetramethyl-2,4,6,10,14-hexadecapentaenoic acid inhibits the reaction [the compound results in increased activity of GPT protein] (PMID 1711115)
- Allyl Compounds promotes the reaction [the compound results in increased activity of GPT protein] (PMID 8627517)
- allyl isothiocyanate inhibits the reaction [the compound results in increased activity of GPT protein] (PMID 27241356)
- [allyl sulfide co-treated with dimethyl-4,4'-dimethoxy-5,6,5',6'-dimethylene dioxybiphenyl-2,2'-dicarboxylate] inhibits the reaction [[the compound co-treated with Buthionine Sulfoximine] results in increased activity of GPT protein] (PMID 15950962)
- allyl sulfide inhibits the reaction [the compound results in increased activity of GPT protein] (PMID 8627517)
- almond oil inhibits the reaction [the compound results in increased activity of GPT protein] (PMID 27623180)
- alogliptin inhibits the reaction [[Diethylnitrosamine co-treated with the compound] results in increased expression of GPT protein] (PMID 33840231)
- alogliptin promotes the reaction [taxifolin inhibits the reaction [[Diethylnitrosamine co-treated with the compound] results in increased expression of GPT protein]] (PMID 33840231)
- Ascorbic Acid inhibits the reaction [the compound results in increased expression of GPT protein] (PMID 30676168)
- boldine inhibits the reaction [the compound results in increased expression of GPT protein] (PMID 38500399)
- BP 2-94 inhibits the reaction [the compound results in increased activity of GPT protein] (PMID 15506549)
- [the compound co-treated with Buthionine Sulfoximine] results in increased expression of and results in increased activity of GPT protein (PMID 15950962)
- the compound results in increased expression of and results in increased activity of GPT protein (PMID 15950962)
- Carvedilol inhibits the reaction [the compound results in increased expression of GPT protein] (PMID 30254303)
- crocin inhibits the reaction [the compound results in increased activity of GPT protein] (PMID 32633567)
- cynandione A inhibits the reaction [the compound results in increased secretion of GPT protein] (PMID 10757424)
- diallyl disulfide inhibits the reaction [the compound results in increased activity of GPT protein] (PMID 24293383)
- [Diethylnitrosamine co-treated with the compound] results in increased activity of GPT protein (PMID 28693887, 29923357)
- [Diethylnitrosamine co-treated with the compound] results in increased expression of GPT protein (PMID 33840231)
- [diphenyldiselenide co-treated with diphenyldiselenide] promotes the reaction [the compound results in increased activity of GPT protein] (PMID 18989868)
- Drugs, Chinese Herbal inhibits the reaction [the compound results in increased activity of GPT protein] (PMID 15673190)
- Glycyrrhizic Acid inhibits the reaction [the compound results in increased secretion of GPT protein] (PMID 31918260)
- Ketoconazole inhibits the reaction [the compound results in increased activity of GPT protein] (PMID 31168027)
- Losartan inhibits the reaction [the compound results in increased activity of GPT protein] (PMID 15573910)
- Melatonin inhibits the reaction [the compound results in increased activity of GPT protein] (PMID 15700767, 26882442)
- [Methionine co-treated with Betaine co-treated with Choline co-treated with Folic Acid] inhibits the reaction [the compound results in increased expression of GPT protein] (PMID 39736447)
- oxymatrine inhibits the reaction [the compound results in increased activity of GPT protein] (PMID 15603720)
- Plant Extracts inhibits the reaction [the compound results in increased expression of GPT protein] (PMID 15095147)
- Plant Extracts inhibits the reaction [[Diethylnitrosamine co-treated with the compound] results in increased activity of GPT protein] (PMID 29923357)
- propyl ether promotes the reaction [the compound results in increased activity of GPT protein] (PMID 8627517)
- Quercetin inhibits the reaction [the compound results in increased activity of GPT protein] (PMID 22989100)
- Ramipril inhibits the reaction [the compound results in increased expression of GPT protein] (PMID 26862777)
- [raspberry ketone co-treated with Resveratrol] inhibits the reaction [the compound results in increased expression of GPT protein] (PMID 37009719)
- raspberry ketone inhibits the reaction [the compound results in increased expression of GPT protein] (PMID 37009719)
- Resveratrol inhibits the reaction [the compound results in increased expression of GPT protein] (PMID 37009719)
- Rivaroxaban inhibits the reaction [the compound results in increased expression of GPT protein] (PMID 30719803)
- Rutin inhibits the reaction [the compound results in increased expression of GPT protein] (PMID 25478064, 26062544)
- schizandrin B inhibits the reaction [the compound results in increased activity of GPT protein] (PMID 31150632)
- Silybin inhibits the reaction [the compound results in increased secretion of GPT protein] (PMID 31918260)
- Silymarin inhibits the reaction [the compound results in increased expression of GPT protein] (PMID 38500399)
- Silymarin inhibits the reaction [[Diethylnitrosamine co-treated with the compound] results in increased activity of GPT protein] (PMID 29923357)
- Taurine inhibits the reaction [the compound results in increased activity of GPT protein] (PMID 15931870)
- taxifolin inhibits the reaction [[Diethylnitrosamine co-treated with the compound] results in increased expression of GPT protein] (PMID 33840231)
- taxifolin promotes the reaction [alogliptin inhibits the reaction [[Diethylnitrosamine co-treated with the compound] results in increased expression of GPT protein]] (PMID 33840231)
- Telmisartan inhibits the reaction [the compound results in increased activity of GPT protein] (PMID 26929000)
- theanine inhibits the reaction [the compound results in increased activity of GPT protein] (PMID 25852135)
- thymoquinone inhibits the reaction [[Diethylnitrosamine co-treated with the compound] results in increased activity of GPT protein] (PMID 29923357)
- Ursodeoxycholic Acid inhibits the reaction [[the compound co-treated with Buthionine Sulfoximine] results in increased activity of GPT protein] (PMID 15950962)
- schizandrin B inhibits the reaction [the compound results in decreased expression of GPT2 mRNA] (PMID 31150632)
- Ascorbic Acid inhibits the reaction [the compound results in decreased activity of GPX1 protein] (PMID 30676168)
- Oils, Volatile inhibits the reaction [the compound results in decreased expression of GPX1 mRNA] (PMID 30578595)
- Rutin inhibits the reaction [the compound results in decreased expression of GPX1 mRNA] (PMID 25478064)
- Rutin inhibits the reaction [the compound results in decreased expression of GPX1 protein] (PMID 25478064)
- schizandrin B inhibits the reaction [the compound results in decreased expression of GPX1 mRNA] (PMID 31150632)
- Thalidomide inhibits the reaction [the compound results in decreased activity of GPX1 protein] (PMID 17030452)
- schizandrin B inhibits the reaction [the compound results in increased expression of GPX2 mRNA] (PMID 31150632)
- schizandrin B inhibits the reaction [the compound results in increased expression of GRB10 mRNA] (PMID 31150632)
- schizandrin B inhibits the reaction [the compound results in increased expression of GRHL1 mRNA] (PMID 31150632)
- schizandrin B inhibits the reaction [the compound results in decreased expression of GRHPR mRNA] (PMID 31150632)
- schizandrin B inhibits the reaction [the compound results in decreased expression of GRLF1-PS1 mRNA] (PMID 31150632)
- schizandrin B inhibits the reaction [the compound results in increased expression of GRWD1 mRNA] (PMID 31150632)
- schizandrin B inhibits the reaction [the compound results in decreased expression of GSAP mRNA] (PMID 31150632)
- schizandrin B inhibits the reaction [the compound results in increased expression of GSE1 mRNA] (PMID 31150632)
- almond oil affects the reaction [the compound results in decreased activity of GSR protein] (PMID 27623180)
- Anthocyanins inhibits the reaction [the compound results in decreased activity of GSR protein] (PMID 30825423)
- cynandione A inhibits the reaction [the compound results in decreased expression of GSR] (PMID 10757424)
- diallyl disulfide inhibits the reaction [the compound results in decreased activity of GSR protein] (PMID 24293383)
- [Ketoconazole co-treated with the compound] results in increased expression of GSR mRNA (PMID 31168027)
- [the compound co-treated with Diethylnitrosamine] results in decreased activity of GSTA1 protein (PMID 12725062)
- Ketoconazole inhibits the reaction [the compound results in decreased expression of GSTA1 mRNA] (PMID 31168027)
- Tea inhibits the reaction [[the compound co-treated with Diethylnitrosamine] results in decreased activity of GSTA1 protein] (PMID 12725062)
- schizandrin B inhibits the reaction [the compound results in decreased expression of GSTA4 mRNA] (PMID 31150632)
- schizandrin B inhibits the reaction [the compound results in decreased expression of GSTA5 mRNA] (PMID 31150632)
- [the compound co-treated with Diethylnitrosamine] results in decreased activity of GSTM1 protein (PMID 12725062)
- GSTM1 protein polymorphism affects the susceptibility to the compound (PMID 12611589)
- schizandrin B inhibits the reaction [the compound results in increased expression of GSTM1 mRNA] (PMID 31150632)
- Tea inhibits the reaction [[the compound co-treated with Diethylnitrosamine] results in decreased activity of GSTM1 protein] (PMID 12725062)
- schizandrin B inhibits the reaction [the compound results in decreased expression of GSTM7 mRNA] (PMID 31150632)
- [the compound co-treated with Diethylnitrosamine] results in decreased activity of GSTP1 protein (PMID 12725062)
- [the compound co-treated with Diethylnitrosamine] results in increased expression of GSTP1 protein (PMID 12725062)
- Tea inhibits the reaction [[the compound co-treated with Diethylnitrosamine] results in decreased activity of GSTP1 protein] (PMID 12725062)
- Tea inhibits the reaction [[the compound co-treated with Diethylnitrosamine] results in increased expression of GSTP1 protein] (PMID 12725062)
- schizandrin B inhibits the reaction [the compound results in decreased expression of GSTP3 mRNA] (PMID 31150632)
- schizandrin B inhibits the reaction [the compound results in decreased expression of GSTT1 mRNA] (PMID 31150632)
- schizandrin B inhibits the reaction [the compound results in decreased expression of GSTT2 mRNA] (PMID 31150632)
- schizandrin B inhibits the reaction [the compound results in decreased expression of GSTZ1 mRNA] (PMID 31150632)
- schizandrin B inhibits the reaction [the compound results in increased expression of GTF2F2 mRNA] (PMID 31150632)
- schizandrin B inhibits the reaction [the compound results in increased expression of GTF2H1 mRNA] (PMID 31150632)
- schizandrin B inhibits the reaction [the compound results in increased expression of GTF2IRD1 mRNA] (PMID 31150632)
- schizandrin B inhibits the reaction [the compound results in increased expression of GTPBP2 mRNA] (PMID 31150632)
- schizandrin B inhibits the reaction [the compound results in increased expression of GTPBP4 mRNA] (PMID 31150632)
- schizandrin B inhibits the reaction [the compound results in decreased expression of GUCD1 mRNA] (PMID 31150632)
- schizandrin B inhibits the reaction [the compound results in decreased expression of GUCY1B2 mRNA] (PMID 31150632)
- schizandrin B inhibits the reaction [the compound results in increased expression of GUCY2C mRNA] (PMID 31150632)
- schizandrin B inhibits the reaction [the compound results in decreased expression of GULO mRNA] (PMID 31150632)
- schizandrin B inhibits the reaction [the compound results in decreased expression of GUSB mRNA] (PMID 31150632)
- schizandrin B inhibits the reaction [the compound results in decreased expression of H2AZ2L3 mRNA] (PMID 31150632)
- schizandrin B inhibits the reaction [the compound results in decreased expression of H3F3C mRNA] (PMID 31150632)
- schizandrin B inhibits the reaction [the compound results in decreased expression of HABP2 mRNA] (PMID 31150632)
- schizandrin B inhibits the reaction [the compound results in decreased expression of HADH mRNA] (PMID 31150632)
- schizandrin B inhibits the reaction [the compound results in decreased expression of HADHA mRNA] (PMID 31150632)
- schizandrin B inhibits the reaction [the compound results in decreased expression of HAL mRNA] (PMID 31150632)
- schizandrin B inhibits the reaction [the compound results in decreased expression of HAO1 mRNA] (PMID 31150632)
- schizandrin B inhibits the reaction [the compound results in increased expression of HARS1 mRNA] (PMID 31150632)
- schizandrin B inhibits the reaction [the compound results in increased expression of HARS2 mRNA] (PMID 31150632)

Compound: Carbon Tetrachloride (MeSH D002251)
